A biochemical reaction

Equation
Cholesterol + Oxygen + NADH + H+ <=> 7-Dehydrocholesterol + NAD+ + 2 H2O

Compounds
H2O (C00001, H2O)
NAD+ (C00003, C21H28N7O14P2)
NADH (C00004, C21H29N7O14P2)
Oxygen (C00007, O2)
H+ (C00080, H)
Cholesterol (C00187, C27H46O)
7-Dehydrocholesterol (C01164, C27H44O)

Substrate-product pairs
NAD+ / NADH (RC00001)
Cholesterol / 7-Dehydrocholesterol (RC00138)

Pathways
Insect hormone biosynthesis (map00981)
Metabolic pathways (map01100)

Name of this reaction: cholesterol,NADH:oxygen oxidoreductase (7,8 dehydrogenating)
KEGG reaction R11007

Enzymes
cholesterol 7-desaturase (EC 1.14.19.21)

Orthologs
cholesterol 7-desaturase (NVD, DAF36, K14938)

Cross-references
RHEA: 51647
